1,2-(9Z-octadecenoyl)-sn-glycero-3-phosphate (cpd25125) in ModelSEED biochemistry

formula C39H71O8P, charge -2, mass 700.0; SMILES CCCCCCCC/C=C\CCCCCCCC(=O)OC[C@H](COP(=O)([O-])[O-])OC(=O)CCCCCCC/C=C\CCCCCCCC; InChIKey MHUWZNTUIIFHAS-DSSVUWSHSA-L

Synonyms: (2R)-2,3-bis[(9Z)-octadec-9-enoyloxy]propyl phosphate; 1,2-di-(9Z-octadecenoyl)-sn-glycero-3-phosphate; 1,2-di-[(9Z)-octadecenoyl]-sn-glycero-3-phosphate(2-); 1-18:1-2-18:1-phosphatidate; 1-18:1-2-18:1-phosphatidic acid; 1-C18:1-2-C18:1-phosphatidate; 18:1-18:1-PA; bisoleoyl phosphatidate

MetaCyc CPD-8268; ChEBI 74546

Formed in:
- H2O [inside] + ATP [inside] + 1,2-(9Z-octadecenoyl)-sn-glycero-3-phosphate [inside] => ADP [inside] + Phosphate [inside] + H+ [inside] + 1,2-(9Z-octadecenoyl)-sn-glycero-3-phosphate [outside] (rxn18232, EC 3.6.3.1)
- 1-Acyl-sn-glycerol 3-phosphate + cis-octadec-9-enoyl-coa <=> CoA + 1,2-(9Z-octadecenoyl)-sn-glycero-3-phosphate (rxn40622, EC 2.3.1.51)
- Oleoyl-CoA + 1-Acyl-sn-glycerol 3-phosphate <=> CoA + 1,2-(9Z-octadecenoyl)-sn-glycero-3-phosphate (rxn50614)
- ATP + 1,2-diolein <=> ADP + H+ + 1,2-(9Z-octadecenoyl)-sn-glycero-3-phosphate (rxn51148)
- CTP + 1,2-diolein <=> H+ + CDP + 1,2-(9Z-octadecenoyl)-sn-glycero-3-phosphate (rxn51767)
- H2O + N-(5Z,8Z,11Z,14Z-eicosatetraenoyl)-1,2-di-(9Z-octadecenoyl)-sn-glycero-3-phosphoethanolamine <=> H+ + Anandamide + 1,2-(9Z-octadecenoyl)-sn-glycero-3-phosphate (rxn52104)
- H2O + N,1,2-tri-(9Z-octadecenoyl)-sn-glycero-3-phosphoethanolamine <=> H+ + 1,2-(9Z-octadecenoyl)-sn-glycero-3-phosphate + Oleoylethanolamide (rxn52105)
- H2O + N-octadecanoyl-1,2-di-(9Z-octadecenoyl)-sn-glycero-3-phosphoethanolamine <=> H+ + 1,2-(9Z-octadecenoyl)-sn-glycero-3-phosphate + N-(2-hydroxyethyl)octadecanamide (rxn52106)
- H2O + N-hexadecanoyl-1,2-di-(9Z-octadecenoyl)-sn-glycero-3-phosphoethanolamine <=> H+ + Palmidrol + 1,2-(9Z-octadecenoyl)-sn-glycero-3-phosphate (rxn52107)
- H2O + N-tetradecanoyl-1,2-di-(9Z-octadecenoyl)-sn-glycero-3-phosphoethanolamine <=> H+ + 1,2-(9Z-octadecenoyl)-sn-glycero-3-phosphate + N-tetradecanoylethanolamine (rxn52110)
- H2O + N-dodecanoyl-1,2-di-(9Z-octadecenoyl)-sn-glycero-3-phosphoethanolamine <=> H+ + 1,2-(9Z-octadecenoyl)-sn-glycero-3-phosphate + N-dodecanoylethanolamine (rxn52111)
- H2O + 1,2-di-(9Z-octadecenoyl)-sn-glycero-3-diphosphate => Phosphate + H+ + 1,2-(9Z-octadecenoyl)-sn-glycero-3-phosphate (rxn55193)
Consumed in:
- CTP + H+ + 1,2-(9Z-octadecenoyl)-sn-glycero-3-phosphate <=> PPi + CDP-1,2-dioctadecenoylglycerol (rxn27746, EC 2.7.7.41)
- H2O + 1,2-(9Z-octadecenoyl)-sn-glycero-3-phosphate => H+ + 1-Acyl-sn-glycerol 3-phosphate + Oleate (rxn44454)
- H2O + 1,2-(9Z-octadecenoyl)-sn-glycero-3-phosphate => Phosphate + 1,2-diolein (rxn51686)
- H2O + 1,2-(9Z-octadecenoyl)-sn-glycero-3-phosphate => H+ + Oleate + 2-(9Z-octadecenoyl)-sn-glycero-3-phosphate (rxn52029)
- CTP + H+ + 1,2-(9Z-octadecenoyl)-sn-glycero-3-phosphate <=> PPi + 1,2-di-(9Z-octadecenoyl)-sn-glycero-3-cytidine-5'-diphosphate (rxn52137)